# AraC regulon

Organism: Serratia proteamaculans 568
Source: RegPrecise 3
Regulator type: Transcription factor
Regulation mode: activator (repressor)
Size: 6 genes in 2 operons
Method: comparative genomics reconstruction; positions are relative to the first gene's start codon

Regulated operons:
- araF-araG-araH-araC. Sites: TGAGGAGCCGTTAGCTG-(4)-TATGCACTTTTCTGCTT at -299 (score 7.1); CTTGGCGGAATTCGCTA-(4)-TATGCACATATCTGCTG at -224 (score 7.5). Genes: araF (Spro_2245): L-arabinose-binding periplasmic protein precursor AraF (TC 3.A.1.2.2); araG (Spro_2246): L-arabinose transport ATP-binding protein AraG (TC 3.A.1.2.2); araH (Spro_2247): L-arabinose transport system permease protein (TC 3.A.1.2.2); araC (Spro_2248): Arabinose operon regulatory protein, AraC family.
- araB-araA. Sites: CAGCAGATATGTGCATA-(4)-TAGCGAATTCCGCCAAG at -175 (score 7.5); AAGCAGAAAAGTGCATA-(4)-CAGCTAACGGCTCCTCA at -100 (score 7.1). Genes: araB (Spro_2244): Ribulokinase (EC 2.7.1.16); araA (Spro_2243): L-arabinose isomerase (EC 5.3.1.4).

Biological process: Arabinose utilization
Effector: Arabinose
Regulator family: AraC
Regulator locus tag: Spro_2248
Regulog: AraC - Enterobacterales
